Pathway: glycogen degradation
Organism: Yersinia pestis

Class: Glycan degradation

Member: Glycogen debranching enzyme, gene glgX (YPO3941), UniProt Q8ZA76, EC 3.2.1.196
  Hydrolysis of (1->6)-alpha-D-glucosidic linkages to branches with degrees of polymerization of three or four glucose residues in limit dextrin.
  Evidence for the pathway: by sequence model
